# The Pore-forming delta-Hemolysin (Hld) Family (TC 1.C.122)

Transporter Classification Database family. Class 1: Channels/Pores; subclass 1.C: Pore-Forming Toxins (Proteins and Peptides).

δ-(hemo)lysin, secreted by Staphylococcus aureus, is a 26-residue membrane active peptide that shares many common features with antimicrobial peptides (AMPs), but with a few unique features that differentiate itself from typical AMPs. In particular, δ-lysin has zero net charge, even though it has many charged residues, and it preferentially lyses eukaryotic cells over bacterial cells. King et al. 2016 presented the results of coarse-grained molecular dynamics simulations of δ-lysin interacting with a zwitterionic membrane over a wide range of peptide concentrations. When the peptide concentration is low, spontaneous dimerization of peptides is observed on the membrane surface, but deep insertion of peptides or pore formation was not observed. However, the calculated free energy of peptide insertion suggested that a small fraction of peptides is likely to be present inside the membrane at the peptide concentrations typically seen in dye efflux experiments. When the simulations with multiple peptides were carried out with a single pre-inserted transmembrane peptide, spontaneous pore formation occured with a peptide-to-lipid ratio (P/L) as low as P/L=1:42. Inter-peptide salt bridges among the transmembrane peptides seemed to play a role in creating compact pores with very low levels of hydration. The transmembrane peptides making up the pore were constantly pushed to the opposite side of the membrane when the mass imbalance between the two sides of membrane was significant. Thus, the pore is very dynamic, allowing multiple peptides to translocate across the membrane simultaneously (King et al. 2016).